Transport systems of one family in the Transporter Classification Database (Holins).

Putative holin, HolA
  Example: HolA of Actinomyces phage Ar-1 [Actinobacterial phage]
  Protein: Q45NF2 - Putative holin - Actinomyces phage Av-1 - 1 TMS

Putative holin
  Example: Putative holin of Streptomyces cattleya [Actinobacteria]
  Protein: F8K0M9 - Putative uncharacterized protein - Streptomyces cattleya (strain ATCC 35852 / DSM 46488 / JCM 4925 / NBRC 14057 / NRRL 8057) - 1 TMS

Putative holin
  Example: Putative holin of Thermobispora bispora [Actinobacteria]
  Protein: D6Y318 - Putative uncharacterized protein - Thermobispora bispora (strain ATCC 19993 / DSM 43833 / CBS 139.67 / JCM 10125 / NBRC 14880 / R51) - 1 TMS

Putative holin
  Example: Putative holin of Segniliparus rotundus [Actinobacteria]
  Protein: D6Z9D9 - Putative uncharacterized protein - Segniliparus rotundus (strain ATCC BAA-972 / CDC 1076 / CIP 108378 / DSM 44985 / JCM 13578) - 2 TMS

Together, these records describe The Actinobacterial 1 TMS Holin (A-1 Holin) Family (TC 1.E.32).